4-aminobutanoate degradation I
Source: HumanCyc, through Pathway Commons. Organism: Homo sapiens.
These relations were computed from reaction records, so a cited paper may support only one of the underlying steps.

Relations between its molecules:
- Each of 5-oxopentanoate, 3-hydroxybenzaldehyde, mercury(2+), 4-hydroxybenzaldehyde, copper(2+), zinc(2+), disulfiram, cadmium(2+), chromium(3+) affects ALDH5A1 [PMID 1426531, 3190233].
- vigabatrin affects ABAT [PMID 3708328, 3933514, 7851425, 8156960, 9723781, 10951220 and 7 more].
- ABAT catalyses a step that precedes the step catalysed by ALDH5A1 [PMID 1426531, 3190233, 7851425, 9683595, 19300440].
- 2-oxoglutarate(2-) is consumed under control of ABAT [PMID 7721088, 7851425, 10407778, 11238307, 15304357].
- 4-oxobutanoate is consumed under control of ALDH5A1 [PMID 1426531, 3190233, 9683595, 19300440].
- gamma-aminobutyric acid zwitterion is consumed under control of ABAT [PMID 7851425].
- 2-oxoglutarate(2-) is used to produce L-glutamate(1-) [PMID 429360, 454616, 754189, 1737786, 1931970, 1973834 and 49 more]; 4-oxobutanoate [PMID 3182820, 7721088, 7851425, 10407778, 16435184].
- 4-oxobutanoate is used to produce succinate(2-) [PMID 656447, 3190233, 4066712, 7616245, 7814412, 9683595 and 1 more].
- gamma-aminobutyric acid zwitterion is used to produce 4-oxobutanoate, L-glutamate(1-) [PMID 7851425].
- ABAT controls production of L-glutamate(1-) [PMID 7721088, 7851425, 10407778, 11238307, 15304357]; 4-oxobutanoate [PMID 7721088, 7851425, 10407778].
- ALDH5A1 controls production of succinate(2-) [PMID 1426531, 3190233, 9683595, 19300440].
- 2-oxoglutarate(2-) reacts with gamma-aminobutyric acid zwitterion [PMID 7851425].

Genes (2): ABAT, ALDH5A1
Small molecules (15): 2-oxoglutarate(2-); 3-hydroxybenzaldehyde; 4-hydroxybenzaldehyde; 4-oxobutanoate; 5-oxopentanoate; L-glutamate(1-); cadmium(2+); chromium(3+); copper(2+); disulfiram; gamma-aminobutyric acid zwitterion; mercury(2+); succinate(2-); vigabatrin; zinc(2+)